RHEA:79755: a ganglioside Gal-GD1b + GDP-beta-L-fucose = a ganglioside Gal(Fuc)-GD1b + GDP + H(+)

Left side:
- a ganglioside Gal-GD1b [α-D-galactosyl-(1→3)-β-D-galactosyl-(1→3)-N-acetyl-β-D-galactosaminyl-(1→4)-[N-acetyl-α-neuraminosyl-(2→8)-N-acetyl-α-neuraminosyl-(2→3)]-β-D-galactosyl-(1→4)-β-D-glucosyl-(1↔1')-ceramide(2−)]: CHEBI:141776; formula C58H92N4O44R2, charge -2; SMILES [1*][C@@H](O)[C@H](CO[C@@H]1O[C@H](CO)[C@@H](O[C@@H]2O[C@H](CO)[C@H](O[C@@H]3O[C@H](CO)[C@H](O)[C@H](O[C@@H]4O[C@H](CO)[C@H](O)[C@H](O[C@H]5O[C@H](CO)[C@H](O)[C@H](O)[C@H]5O)[C@H]4O)[C@H]3NC(C)=O)[C@H](O[C@]3(C(=O)[O-])C[C@H](O)[C@@H](NC(C)=O)[C@H]([C@H](O)[C@@H](CO)O[C@]4(C(=O)[O-])C[C@H](O)[C@@H](NC(C)=O)[C@H]([C@H](O)[C@H](O)CO)O4)O3)[C@H]2O)[C@H](O)[C@H]1O)NC([2*])=O
- GDP-beta-L-fucose [GDP-β-L-fucose(2−)]: CHEBI:57273; formula C16H23N5O15P2, charge -2; SMILES C[C@@H]1O[C@H](OP(=O)([O-])OP(=O)([O-])OC[C@H]2O[C@@H](n3cnc4c(=O)[nH]c(N)nc43)[C@H](O)[C@@H]2O)[C@@H](O)[C@H](O)[C@@H]1O
Right side:
- a ganglioside Gal(Fuc)-GD1b [α-D-galactosyl-(1→3)-[α-L-fucosyl-(1→2)]-β-D-galactosyl-(1→3)-N-acetyl-β-D-galactosaminyl-(1→4)-[N-acetyl-α-neuraminosyl-(2→8)-N-acetyl-α-neuraminosyl-(2→3)]-β-D-galactosyl-(1→4)-β-D-glucosyl-(1↔1')-ceramide(2−)]: CHEBI:142186; formula C64H102N4O48R2, charge -2; SMILES [1*][C@@H](O)[C@H](CO[C@@H]1O[C@H](CO)[C@@H](O[C@@H]2O[C@H](CO)[C@H](O[C@@H]3O[C@H](CO)[C@H](O)[C@H](O[C@@H]4O[C@H](CO)[C@H](O)[C@H](O[C@H]5O[C@H](CO)[C@H](O)[C@H](O)[C@H]5O)[C@H]4O[C@@H]4O[C@@H](C)[C@@H](O)[C@@H](O)[C@@H]4O)[C@H]3NC(C)=O)[C@H](O[C@]3(C(=O)[O-])C[C@H](O)[C@@H](NC(C)=O)[C@H]([C@H](O)[C@@H](CO)O[C@]4(C(=O)[O-])C[C@H](O)[C@@H](NC(C)=O)[C@H]([C@H](O)[C@H](O)CO)O4)O3)[C@H]2O)[C@H](O)[C@H]1O)NC([2*])=O
- GDP [GDP(3−)]: CHEBI:58189; formula C10H12N5O11P2, charge -3; SMILES Nc1nc2c(ncn2[C@@H]2O[C@H](COP(=O)([O-])OP(=O)([O-])[O-])[C@@H](O)[C@H]2O)c(=O)[nH]1
- H(+) [hydron]: CHEBI:15378; formula H, charge 1; SMILES [H+]
Reaction SMILES (left to right): [1*][C@@H](O)[C@H](CO[C@@H]1O[C@H](CO)[C@@H](O[C@@H]2O[C@H](CO)[C@H](O[C@@H]3O[C@H](CO)[C@H](O)[C@H](O[C@@H]4O[C@H](CO)[C@H](O)[C@H](O[C@H]5O[C@H](CO)[C@H](O)[C@H](O)[C@H]5O)[C@H]4O)[C@H]3NC(C)=O)[C@H](O[C@]3(C(=O)[O-])C[C@H](O)[C@@H](NC(C)=O)[C@]([H])([C@H](O)[C@@H](CO)O[C@]4(C(=O)[O-])C[C@H](O)[C@@H](NC(C)=O)[C@]([H])([C@H](O)[C@H](O)CO)O4)O3)[C@H]2O)[C@H](O)[C@H]1O)NC([2*])=O.C[C@@H]1O[C@H](OP(=O)([O-])OP(=O)([O-])OC[C@H]2O[C@@H](N3/C=N\C4=C3N=C(N)NC4=O)[C@H](O)[C@@H]2O)[C@@H](O)[C@H](O)[C@@H]1O>>[1*][C@@H](O)[C@H](CO[C@@H]1O[C@H](CO)[C@@H](O[C@@H]2O[C@H](CO)[C@H](O[C@@H]3O[C@H](CO)[C@H](O)[C@H](O[C@@H]4O[C@H](CO)[C@H](O)[C@H](O[C@H]5O[C@H](CO)[C@H](O)[C@H](O)[C@H]5O)[C@H]4O[C@@H]4O[C@@H](C)[C@@H](O)[C@@H](O)[C@@H]4O)[C@H]3NC(C)=O)[C@H](O[C@]3(C(=O)[O-])C[C@H](O)[C@@H](NC(C)=O)[C@]([H])([C@H](O)[C@@H](CO)O[C@]4(C(=O)[O-])C[C@H](O)[C@@H](NC(C)=O)[C@]([H])([C@H](O)[C@H](O)CO)O4)O3)[C@H]2O)[C@H](O)[C@H]1O)NC([2*])=O.NC1=NC2=C(N=CN2[C@@H]2O[C@H](COP(=O)([O-])OP(=O)([O-])[O-])[C@@H](O)[C@H]2O)C(=O)N1.[H+]
Status: preliminary, chemically balanced.
Comment: Both compounds have been experimentally shown but not their conversion. Based on the galactoside alpha-(1,2)-fucosyltransferase catalytic activity of enzymes such as FUT2 (Q10981) we infer this reaction takes place.
General form of 1 reaction(s):
- a ganglioside Gal-GD1b (d18:1(4E)) + GDP-beta-L-fucose = a ganglioside Gal(Fuc)-GD1b (d18:1(4E)) + GDP + H(+) (RHEA:79759)
